Category: Synovial fluid
Organism: Homo sapiens
Source: Vesiclepedia, tissue

Members (137):
1. 2, A1BG, A2M, ACTB, ACTBL2, ACTG1, ACTN1, AGT, AHNAK, ALB, ALDOA, ANXA1, ANXA2, ANXA3, ANXA5, ANXA6, ANXA7, APOA1, APOA2, APOB, APOC3, APOH, ARHGDIB, ATP1A1, B2M, BID, C1QB, C1QC, C1R, C3, C4A, C4B, C4BPA, C8A, C9, CALM1, CALM2, CALM3, CD14, CD19, CD4, CD44, CD55, CD5L, CD63, CD8A, CFH, CFL1, CFP, CLU
2. COL1A1, COL1A2, CP, CYBA, CYBB, EEF1A1, ENO1, ENO2, ENO3, EZR, F2, FER, FGA, FGB, FGG, FLOT1, FN1, FTL, GAPDH, GC, GNAI2, GNB1, GNB2, GPI, GSN, H2AC14, H4C4, HBA2, HBB, HLA-B, HLA-DRA, HLA-DRB1, HP, HPX, HSPA4, HSPA8, IQGAP1, ITGAM, ITGB2, JCHAIN, KRT1, KRT10, KRT2, KRT6B, KRT9, LCP1, LDHA, LYZ, MFGE8, MSN
3. MYH9, MYL6, ORM1, ORM2, OSBPL2, PFN1, PKM, PLP2, PPIA, PRDX1, PRG4, PTPRC, RAB10, RAB27A, RAC1, RAP1B, RHOA, S100A10, S100A11, S100A6, S100A9, SDCBP, SERPINA1, SERPINF1, TAGLN2, TF, TNFRSF11A, TNFSF11, TPI1, TSG101, TUBA1A, TUBB2A, TYMP, UBB, USP6, VTN, YWHAZ